Relations of Homo sapiens L-homocysteine thiolactone in Recon X, through Pathway Commons
Pathway Commons derived these pairs by rule from the database's reactions. Any PMIDs belong to those reactions, and may not test the pair.

L-homocysteine thiolactone is produced from L-homocysteine [PMID 11226414, 12234471].
L-homocysteine thiolactone is used to produce L-homocysteine [PMID 11226414, 12234471].